2-hydroxyacetamide = 2-hydroxyacetonitrile + H2O
Rhea reaction RHEA:85643

Left side:
- 2-hydroxyacetamide: CHEBI:30321; formula C2H5NO2, charge 0; SMILES NC(=O)CO
Right side:
- 2-hydroxyacetonitrile [glycolonitrile]: CHEBI:137685; formula C2H3NO, charge 0; SMILES N#CCO
- H2O [water]: CHEBI:15377; formula H2O, charge 0; SMILES O
Reaction SMILES (left to right): NC(=O)CO>>N#CCO.[H]O[H]
Status: approved, chemically balanced.
Gene Ontology function: GO:0018822 nitrile hydratase activity
Comment: Published in: Asano Y., Fujishiro K., Tani Y., Yamada H. (1992) Aliphatic Nitrile Hydratase from Arthrobacter sp. J-1 Purification and Characterization. Agric. Biol. Chem. 46: 1165-1174. DOI:10.1271/bbb1961.46.1165
Specific form of: an aliphatic primary amide = an aliphatic nitrile + H2O (RHEA:12673)

Literature: PMID:2013281
